Ferroptosis: mechanisms and links with diseases
Ferroptosis: mechanisms and links with diseases. Hong-fa Yan, et al. Signal Transduct Target Ther. 2021;6:49. PMC7858612, F2

The indicated pathways control ferroptosis sensitivity via lipid ROS generation. Phosphatidylethanolamines (PE); phospholipid (PL-H); phospholipid alkoxyl radical (PL-O·); phospholipid peroxyl radical (PL-OO·); phospholipid hydroperoxide (PL-OOH); transferrin (TF). The symbols used in the figure have been marked with names of the biomolecules.

Text mining of the figure suggests these Homo sapiens genes: PCBP2, STEAP3, ACSL4, ADA, LPCAT3
